Pathway figure: Partial diagram of the “Signaling by SCF-KIT” pathway showing the feedback loop that generates the “p-STAT dimers” complex annotated in Reactome
Paper: Visualization of drug target interactions in the contexts of pathways and networks with ReactomeFIViz. Aurora S. Blucher, et al. F1000Res. 2019;8:908. PMC6644836, F4
Text mining of the figure suggests these Homo sapiens genes: JAK2, KIT, VAV1, PTPN11, GRB2

Caption: The entry point of the loop and “p-STAT dimers”, together with four reactions forming the loop, are highlighted in light blue. The reactions are labeled with names in the light-grey boxes. The target of drug sorafenib, KIT protein, is in the upstream of this loop and not shown here.
